MNXR165883: long-chain-fatty-acyl-glutamate deacylase

Reaction: a long-chain fatty acid + L-glutamate = an N-(long-chain-fatty-acyl)-L-glutamate + H2O
Not balanced or not checked.
Compounds:
- a long-chain fatty acid (MNXM726856; chebi:57560), CO2*, charge -1, SMILES [*]C(=O)[O-]
- L-glutamate (MNXM741173; chebi:29985), C5H8NO4, charge -1, SMILES [NH3+][C@@H](CCC(=O)[O-])C(=O)[O-]
- an N-(long-chain-fatty-acyl)-L-glutamate (MNXM736748; chebi:17583), C6H6NO5*, charge -2, SMILES [*]C(=O)N[C@@H](CCC(=O)[O-])C(=O)[O-]
- H2O (WATER; mnx:WATER), H2O, charge 0, SMILES [H]O[H]
EC numbers: 3.5.1.55 (long-chain-fatty-acyl-glutamate deacylase)

The same reaction in each source database:
- Rhea 17517: an N-(long-chain-fatty-acyl)-L-glutamate + H2O = a long-chain fatty acid + L-glutamate
